Possible Homo sapiens genes, matched automatically to the figure's text: AR, PRC1, CBX7, SUZ12, ZNF423, REST, AHR, TRA, KLF8, ARNT, SP3, MAZ, MYC, GATA2, CTCF, ZNF2, ZNF610, ZNF71

Caption: Functional role of CDKN2B in cancer. a In cis and in trans gene regulation of CDKN2B-AS1 through chromatin modification complexes. CDKN2B-AS1 acts as docking for the epigenetic regulators, PRC1 and PRC2 polycomb complexes, to modify the histone code. The PRC1 complex includes multiple subunits, such as PHC, CBX7, BMI1, and RING1a/1b, which are implicated in the maintenance of silencing by catalyzing monoubiquitination of histone H2A (H2AK119ub1). The PRC2 complex comprises the JARID2, EED, SUZ12, and EZH2 subunits which maintain chromatin repression by catalyzing mono-/di-/trimethylation of histone H3 lysine 27 (H3K27me1, H3K27me2, and H3K27me3). b Automatic CHAT classification of the PubMed literature according to the hallmark of cancer taxonomy. Breast cancer and CDKN2B-AS1 (data are shown as NPMI; normalized pointwise mutual information) were compared. Each bar demonstrates cancer hallmark and/or biological process association with the search query. c Transcription factors-gene network in Network Analyst. A total of 34 nodes representing TF-gene interactions with the lncRNA CDKN2B-AS1 and edges with length representing the degree of association score. Different databases were used: ENCODE, JASPAR, ChEA, and RegNetwork. d Ingenuity Pathway Analysis. A gene network was built to connect key genes highly enriched with the lncRNA. The direction of activity (activation/inhibition) is shown. Five molecular targets involved in breast cancer are further connected in red
Paper: Association of cyclin-dependent kinase inhibitor 2B antisense RNA 1 gene expression and rs2383207 variant with breast cancer risk and survival. Shahad W. Kattan, et al. Cell Mol Biol Lett. 2021;26:14. PMC8045214, F9
Pathway figure: Association of cyclin-dependent kinase inhibitor 2B antisense RNA 1 gene expression and rs2383207 variant with breast cancer risk and survival
